NF-kB pathway targeted by GSH
Intracellular Redox-Modulated Pathways as Targets for Effective Approaches in the Treatment of Viral Infection. Alessandra Fraternale, et al. Int J Mol Sci. 2021 Apr;22(7):3603. PMC8036776, F1

NF-kB pathway targeted by GSH. NF-kB signaling plays a role in viral infection and inflammatory response. GSH can block NF-kB signaling pathway through ROS scavenging; inhibition of IkB/NF-kB phosphorylation; interference with NF-kB nuclear translocation; inhibition of NF-kB binding to DNA kB site. PAMPs: pathogen-associated molecular patterns; PRRs: pattern recognition receptors; GSH: glutathione; ROS: reactive oxygen species; IKK: IkB kinase; IkBα: NF-kB inhibitor α; Ub: ubiquitin.

Candidate Homo sapiens genes, from OCR of the figure and alias matching: IL6, IL1B, ICAM1, MT-CO2
